MNXR199862: reaction in the MetaNetX namespace

Reaction: acetyl-CoA (MNXM1104266) + a mannosylerythritol lipid C (MNXM1562771) = a mannosylerythritol lipid A (MNXM1562769) + CoA (MNXM727276)
Mass and charge balanced.
Compounds:
- acetyl-CoA (MNXM1104266; chebi:57288), C23H34N7O17P3S, charge -4, SMILES CC(=O)SCCNC(=O)CCNC(=O)[C@H](O)C(C)(C)COP(=O)([O-])OP(=O)([O-])OC[C@H]1O[C@@H](N2C=NC3=C2N=CN=C3N)[C@H](O)[C@@H]1OP(=O)([O-])[O-]
- a mannosylerythritol lipid C (MNXM1562771; metacycM:CPD-25642), C14H20O12*2, charge 0, SMILES [*]C(=O)OC1[C@H](OC([*])=O)[C@H](OC[C@H](O)[C@H](O)CO)O[C@H](CO)[C@H]1OC(C)=O
- a mannosylerythritol lipid A (MNXM1562769; metacycM:CPD-25640), C16H22O13*2, charge 0, SMILES [*]C(=O)OC1[C@H](OC([*])=O)[C@H](OC[C@H](O)[C@H](O)CO)O[C@H](COC(C)=O)[C@H]1OC(C)=O
- CoA (MNXM727276; chebi:57287), C21H32N7O16P3S, charge -4, SMILES CC(C)(COP(=O)([O-])OP(=O)([O-])OC[C@H]1O[C@@H](N2C=NC3=C2N=CN=C3N)[C@H](O)[C@@H]1OP(=O)([O-])[O-])[C@@H](O)C(=O)NCCC(=O)NCCS
EC numbers: 2.3.1

The same reaction in each source database:
- MetaCyc RXN-23187: acetyl-CoA + a mannosylerythritol lipid C => a mannosylerythritol lipid A + coenzyme A
